Candidate Homo sapiens genes, from OCR of the figure and alias matching: NMRK1, SIRT2, SIRT1, LINC01672, STAC3, IGSF9, PTPN13, SLC25A33, SLC17A1, CPSF4, DECR1

Caption: Intracellular NAD+synthesis in S. cerevisiae. (A) NAD+ is synthesized via the salvage pathway from vitamin precursors (nicotinic acid [NA], nicotinamide [Nam], and nicotinamide ribose [NmR]) and putative precursors (nicotinic acid ribose [NaR] and nicotinamide mononucleotide [NMN]) or by the kynurenine (de novo) pathway from Trp. (B) Reactions from Trp leading to QA in the kynurenine pathway are catalyzed by Bna2/7/4/5/1 and Aro9. For both panels, general enzyme names and reactions are provided in Table S1 in the supplemental material.
Paper: Secretion of Quinolinic Acid, an Intermediate in the Kynurenine Pathway, for Utilization in NAD+ Biosynthesis in the Yeast Saccharomyces cerevisiae. Kazuto Ohashi, et al. Eukaryot Cell. 2013 May;12(5):648-653. PMC3647768, F1
Pathway figure: Intracellular NAD+synthesis in S
